OR13H1 (olfactory receptor, family 13, subfamily H, member 1)
Signalling relations curated in SPIKE. Organism: Homo sapiens.

- Member of: Olfactory receptors-F13 (family)